Left side:
- L-histidine [L-histidine zwitterion] (outside): CHEBI:57595; formula C6H9N3O2, charge 0; SMILES [NH3+][C@@H](Cc1c[nH]cn1)C(=O)[O-]
- Na(+) [sodium(1+)] (outside): CHEBI:29101; formula Na, charge 1; SMILES [Na+]
- H(+) [hydron] (inside): CHEBI:15378; formula H, charge 1; SMILES [H+]
Right side:
- L-histidine [L-histidine zwitterion] (inside): CHEBI:57595; formula C6H9N3O2, charge 0; SMILES [NH3+][C@@H](Cc1c[nH]cn1)C(=O)[O-]
- Na(+) [sodium(1+)] (inside): CHEBI:29101; formula Na, charge 1; SMILES [Na+]
- H(+) [hydron] (outside): CHEBI:15378; formula H, charge 1; SMILES [H+]
Reaction SMILES (left to right): [NH3+][C@@H](CC1=CNC=N1)C(=O)[O-].[Na+].[H+]>>[NH3+][C@@H](CC1=CNC=N1)C(=O)[O-].[Na+].[H+]
Status: approved, transport across a membrane, chemically balanced.

Enzymes curated in Swiss-Prot (8 proteins, 5 organisms):
- Mus musculus (Mouse): Slc38a5, Sodium-coupled neutral amino acid transporter 5 (Q3U1J0; physiological direction left-to-right and right-to-left; by similarity); Slc38a3, Sodium-coupled neutral amino acid transporter 3 (Q9DCP2; physiological direction left-to-right and right-to-left; experimental; PMID:15899884, PMID:18689705, PMID:29561757)
- Rattus norvegicus (Rat): Slc38a5, Sodium-coupled neutral amino acid transporter 5 (A2VCW5; physiological direction left-to-right and right-to-left; experimental; PMID:11698233, PMID:15218073); Slc38a3, Sodium-coupled neutral amino acid transporter 3 (Q9JHZ9; physiological direction left-to-right and right-to-left; experimental; PMID:10619430, PMID:11742981, PMID:28272791)
- Bos taurus (Bovine): SLC38A5, Sodium-coupled neutral amino acid transporter 5 (Q5E9S9; physiological direction left-to-right and right-to-left; by similarity)
- Homo sapiens (Human): SLC38A5, Sodium-coupled neutral amino acid transporter 5 (Q8WUX1; physiological direction left-to-right and right-to-left; curator inference; PMID:11243884); SLC38A3, Sodium-coupled neutral amino acid transporter 3 (Q99624; physiological direction left-to-right and right-to-left; by similarity)
- Saccharomyces cerevisiae (strain ATCC 204508 / S288c) (Baker's yeast): AVT1, Vacuolar amino acid transporter 1 (P47082; curator inference; PMID:25747199)

Literature: PMID:11243884, PMID:11742981, PMID:10619430

These participants make up RHEA:71135: L-histidine(out) + Na(+)(out) + H(+)(in) = L-histidine(in) + Na(+)(in) + H(+)(out)
Gene Ontology function: GO:0140832 L-histidine, sodium:proton antiporter activity
Cross-references: Reactome R-HSA-352174.3; Reactome R-HSA-352182.4
